Organism: Saccharomyces cerevisiae (strain AWRI1631) (Baker's yeast)

Member: Ubiquinone biosynthesis protein COQ4, mitochondrial, gene COQ4, UniProt B5VG95, EC 4.1.1.130
  4-hydroxy-3-methoxy-5-(all-trans-hexaprenyl)benzoate + H(+) = 2-methoxy-6-(all-trans-hexaprenyl)phenol + CO2 [RHEA:44768]
  Cofactors: Zn(2+)
  Location: Mitochondrion inner membrane; Peripheral membrane protein; Matrix side
  Evidence for the pathway: by sequence model

Pathway: ubiquinone biosynthesis (cofactor biosynthesis) in Saccharomyces cerevisiae (strain AWRI1631) (Baker's yeast).
